4-toluenesulfonate degradation II (MetaCyc pathway; reactions matched in BKMS-react)

-  (EC 1.14.12); 2-aminobenzenesulfonate 2,3-dioxygenase (EC 1.14.12.14): Toluene-4-sulfonate + Oxygen + NADH + H+ <=> 4-Methylcatechol + Sulfite + NAD+
   note: natural substrates
   ids: KEGG R05294; MetaCyc TSDOSALCAL-RXN
Gene names in square brackets are Swiss-Prot proteins with that EC number.